An enzyme

Reaction
* xylitol + NADP+ = L-xylulose + NADPH + H+

Reactions in KEGG
* Xylitol + NADP+ <=> L-Xylulose + NADPH + H+ (R01904)

Substrates
* xylitol; NADP+

Products
* L-xylulose; NADPH; H+

Pathways
* Pentose and glucuronate interconversions (map00040)
* Metabolic pathways (map01100)

Name of this enzyme: L-xylulose reductase
EC 1.1.1.10
Class: Oxidoreductases > Acting on the CH-OH group of donors > With NAD+ or NADP+ as acceptor
Systematic name: xylitol:NADP+ 4-oxidoreductase (L-xylulose-forming)
Also called: xylitol dehydrogenase (ambiguous)

Orthologs
* L-xylulose reductase (DCXR, K03331): human DCXR
* L-xylulose reductase (LXRA, K25879)
* L-xylulose reductase (LXR3, K28606)

History
* EC 1.1.1.10 created 1961

References
* Doten RC and Mortlock RP. Characterization of xylitol-utilizing mutants of Erwinia uredovora. J Bacteriol 161:529-33 (1985) PMID:2981816
* HICKMAN J and ASHWELL G. A sensitive and stereospecific enzymatic assay for xylulose. J Biol Chem 234:758-61 (1959) PMID:13654257
* HOLLMANN S and TOUSTER O. The L-xylulose-xylitol enzyme and other polyol dehydrogenases of guinea pig liver mitochondria. J Biol Chem 225:87-102 (1957) PMID:13416220
* HUTCHESON RM et al. The reduction of L-xylulose to xylitol by guinea pig liver mitochondria. J Biol Chem 221:697-709 (1956) PMID:13357463
